Curated lipid reactions of one Mus musculus enzyme (SwissLipids):

1. 1,2-di-(9Z-octadecenoyl)-sn-glycero-3-phosphoethanolamine + 1,2-dihexadecanoyl-sn-glycero-3-phosphocholine => H+ + 1,2-di(9Z-octadecenoyl)-sn-glycero-3-phospho-(N-hexadecanoyl)-ethanolamine + 1-hexadecanoyl-sn-glycero-3-phosphocholine (RHEA:45177)
2. 1,2-dihexadecanoyl-sn-glycero-3-phosphocholine + 1,2-di-(9Z-octadecenoyl)-sn-glycero-3-phosphoethanolamine => H+ + 1,2-di(9Z-octadecenoyl)-sn-glycero-3-phospho-(N-hexadecanoyl)-ethanolamine + 2-hexadecanoyl-sn-glycero-3-phosphocholine (RHEA:45173)
3. 1-hexadecanoyl-2-(5Z,8Z,11Z,14Z-eicosatetraenoyl)-sn-glycero-3-phosphocholine + 1,2-di-(9Z-octadecenoyl)-sn-glycero-3-phosphoethanolamine => H+ + 1-hexadecanoyl-sn-glycero-3-phosphocholine + 1,2-di-(9Z-octadecenoyl)-sn-glycero-3-phospho-(N-(5Z,8Z,11Z,14Z-eicosatetraenoyl))-ethanolamine (RHEA:45477)
4. 1 1,2-diacyl-sn-glycero-3-phosphocholine + 1 1,2-diacyl-sn-glycero-3-phosphoethanolamine => 1 1-acyl-sn-glycero-3-phosphocholine + 1 H+ + 1 N-acyl-1,2-diacyl-sn-glycero-3-phosphoethanolamine (RHEA:45193)
5. 1 1,2-diacyl-sn-glycero-3-phosphoethanolamine + 1 1,2-diacyl-sn-glycero-3-phosphocholine => 1 H+ + 1 2-acyl-sn-glycero-3-phosphocholine + 1 N-acyl-1,2-diacyl-sn-glycero-3-phosphoethanolamine (RHEA:45189)

The entry described above is Hrasls5 (Phospholipase A and acyltransferase 5, Q9CPX5, 4), Mus musculus.